Transcriptomic and metabolomic characterization of post-hatch metabolic reprogramming during hepatic development in the chicken
Transcriptomic and metabolomic characterization of post-hatch metabolic reprogramming during hepatic development in the chicken. Heidi A. Van Every, et al. BMC Genomics. 2021;22:380. PMC8147372, F8

Summary of metabolic reprogramming at D4, in terms of core metabolic pathway regions and biological processes that are upregulated or important. Upregulated components are in color, downregulated components are greyed out. Note: Some arrows represent pathways involving multiple steps
